Integrated schematic of EGFR-dependent oncogenic signaling pathways and their regulation by microRNAs in NSCLC proliferation and survival
MicroRNA-regulated signaling and tumor microenvironment modulation in lung cancer: mechanistic insights and translational opportunities. Chandani Shrestha, et al. Cancer Cell Int. 2026;26(NA). PMC13141428, F2

Integrated schematic of EGFR-dependent oncogenic signaling pathways and their regulation by microRNAs in NSCLC proliferation and survival. The diagram illustrates three major intracellular cascades activated downstream of the epidermal growth factor receptor (EGFR): (i) the PI3K/AKT/mTOR pathway, (ii) the MAPK/ERK pathway, and (iii) the JAK/STAT pathway. Although represented as separate modules for clarity, all three pathways initiate from the same upstream EGFR dimer, which is shown once but functionally serves as the shared receptor for each signaling axis. Ligand binding induces EGFR activation, leading to downstream phosphorylation events that drive proliferation, survival, metabolic adaptation, and transcriptional reprogramming. The miRNAs positioned directly adjacent to the EGFR receptor — shown in pink to distinguish them from pathway-specific regulators — modulate EGFR expression or activation itself. Arrowheads indicate activation, and blunt ends indicate inhibition. EGFR, Epidermal growth factor receptor; RTK, Receptor tyrosine kinase; PI3K, Phosphoinositide 3-kinase; PIP2, Phosphatidylinositol-(4,5)-bisphosphate; PIP3, Phosphatidylinositol-(3,4,5)-trisphosphate; PTEN, Phosphatase and tensin homolog; PDK1, Phosphoinositide-dependent kinase 1; AKT, Protein kinase B; FOXO1/3, Forkhead box protein O1/3; mTOR, Mammalian target of rapamycin; FAK, Focal adhesion kinase; GRB2, Growth factor receptor–bound protein 2; SOS1, Son of sevenless homolog 1; NRAS, Neuroblastoma RAS viral oncogene homolog; KRAS, Kirsten RAS viral oncogene homolog; ABC-RAF, RAF proto-oncogene serine/threonine-protein kinase (A-, B-, C-RAF); BCL-2, B-cell lymphoma 2; MEK1/2, Mitogen-activated protein kinase kinase 1/2; ERK1/2, Extracellular signal-regulated kinase 1/2; IL-6, Interleukin-6; IL-6R, Interleukin-6 receptor; JAK2, Janus kinase 2; STAT3, Signal transducer and activator of transcription 3

Text mining of the figure suggests these Homo sapiens genes: MTOR, EGFR, GRB2, SOS1, PTEN, PDK1, NRAS, KRAS, FOXO1, IL6R, MIR608
